A tailoring enzyme of natural product biosynthesis.

Organism: Streptomyces griseoflavus
Cluster: hormaomycin, hormaomycin A1, hormaomycin A2, hormaomycin A3 (MIBiG BGC0000374)
Cofactors: Heme, Fe

Reaction 1: oxidation. oxidation of lysine to nitronorleucine
  NCCCC[C@H](N)C(=O)O => N[C@@H](CCCC[N+](=O)[O-])C(=O)O (oxidation of lysine to nitronorleucine)
  reaction SMARTS: [#7]-[#6:2]-[#6:3]-[#6:4]-[#6:5]-[#6@@:6](-[#6:8](-[#8:10])=[#8:9])/[#7:7]>>[#7:7]/[#6@:6](-[#6:8](-[#8:10])=[#8:9])-[#6:5]-[#6:4]-[#6:3]-[#6:2]-[#7;+](-[#8;-])=[#8]
  evidence: Heterologous expression, In vitro assay; doi:10.1021/jacs.1c10201, doi:10.1002/anie.202113189

References: doi:10.1021/jacs.1c10201, doi:10.1002/anie.202113189

The enzyme is HrmI, Heme oxygenase-like dinuclear iron enzyme (MITE MITE0000187; uniprot F8S6W0, genpept AEH41787.1).